Organism: Bos taurus
Type: enzyme
General function: Involved in calcium ion binding
Specific function: May induce T helper 1-mediated autoreactivity, which is accompanied by the release of IFNG

Associated metabolites
Calcium

Protein: Calcium-binding atopy-related autoantigen 1 (gene CBARA1, UniProt Q0IIL1, BMDBP02814)